EC 4.2.2.6: oligogalacturonide lyase

Reaction catalysed:
- 4-(4-deoxy-alpha-D-galact-4-enuronosyl)-D-galacturonate = 2 5-dehydro-4-deoxy-D-glucuronate
Comments:
- Also catalyzes eliminative removal of unsaturated terminal residues from oligosaccharides of D-galacturonate.
Class: Lyases (EC 4.-.-.-) > Carbon-oxygen lyases (EC 4.2.-.-) > Acting on polysaccharides (EC 4.2.2.-)
Rhea reactions: 4-(4-deoxy-alpha-D-galact-4-enuronosyl)-D-galacturonate = 2 5-dehydro-4-deoxy-D-glucuronate (RHEA:20269)
Pathways recorded on its proteins:
- Glycan metabolism; pectin degradation; 2-dehydro-3-deoxy-D-gluconate from pectin (2)

Swiss-Prot proteins (2 in 2 organisms):
- Dickeya dadantii (strain 3937) (Erwinia chrysanthemi (strain 3937)): ogl (P21258)
- Pectobacterium atrosepticum (strain SCRI 1043 / ATCC BAA-672) (Erwinia carotovora subsp. atroseptica): ogl (Q59418)
